RHEA:27894: 3'-CMP + H2O = cytidine + phosphate

Left side:
- 3'-CMP [3'-CMP(2−)]: CHEBI:60875; formula C9H12N3O8P, charge -2; SMILES Nc1ccn([C@@H]2O[C@H](CO)[C@@H](OP(=O)([O-])[O-])[C@H]2O)c(=O)n1
- H2O [water]: CHEBI:15377; formula H2O, charge 0; SMILES O
Right side:
- cytidine: CHEBI:17562; formula C9H13N3O5, charge 0; SMILES Nc1ccn([C@@H]2O[C@H](CO)[C@@H](O)[C@H]2O)c(=O)n1
- phosphate [hydrogenphosphate]: CHEBI:43474; formula HO4P, charge -2; SMILES O=P([O-])([O-])O
Reaction SMILES (left to right): NC1=NC(=O)N([C@@H]2O[C@H](CO)[C@@H](OP(=O)([O-])[O-])[C@H]2O)C=C1.[H]O[H]>>NC1=NC(=O)N([C@@H]2O[C@H](CO)[C@@H](O)[C@H]2O)C=C1.O=P([O-])([O-])O
Status: approved, chemically balanced.
Gene Ontology function: GO:0008254 3'-nucleotidase activity
Cross-references: EcoCyc RXN-14522; MetaCyc RXN-14522; KEGG R02370
Specific form of: a ribonucleoside 3'-phosphate + H2O = a ribonucleoside + phosphate (RHEA:10144)

Enzymes curated in Swiss-Prot (1 proteins, 1 organisms):
- Escherichia coli (strain K12): surE, 5'/3'-nucleotidase SurE (P0A840; experimental; PMID:15489502)

Literature: PMID:16297670
